Reaction: (6S)-5,6,7,8-tetrahydrofolate(2-) (CHEBI:57453) + ATP(4-) (CHEBI:30616) + formate (CHEBI:15740) => 10-formyltetrahydrofolate(2-) (CHEBI:57454) + ADP(3-) (CHEBI:456216) + hydrogenphosphate (CHEBI:43474)

Mechanism proposal 1 (rating 3 of 3): This reaction occurs via a two-step mechanism in which the production of a formylphosphate intermediate is followed by formation of the product, N10-formyltetrahydrofolate. Formate, which is stabilised through hydrogen bonding from Arg1097 and Ala1276, attacks the γ-phosphate of Mg-ATP. Formylphosphate, the intermediate, is formed and ADP dissociates. Tetrahydrofolate, the third substrate, binds in the active site between Trp1412 and Phe1384, positioning its N10 towards the formylphosphate. Nucleophilic attack from N10 to the carbonyl of formylphosphate occurs, transferring the formyl group to tetrahydrofolate, forming the final products formyltetrahydrofolate and phosphate. The presence of a metal cation (one not associated with ATP) enhances catalytic activity, but its binding site is too far from the active site to be implicated in the catalytic mechanism.
Step 1. Formate initiates a nucleophilic attack on the gamma phosphate of ATP, eliminating ADP.
Step 2. THF initiates a nucleophilic attack carbonyl carbon of the phosphorylated formate intermediate, eliminating the phosphate.
Chemical components: bimolecular nucleophilic substitution
References: (PMID:11087401); (PMID:19450731); (PMID:20118378); (PMID:2548602); (PMID:22109967); (PMID:10747779)

Catalytic residues:
- Arg97 (Arg1097 in PDB 1eg7 chain A, CATH 3.40.50.300): electrostatic stabiliser
- Phe384 (Phe1384 in PDB 1eg7 chain A, CATH 3.40.50.300): activator
- Ala276 (Ala1276 in PDB 1eg7 chain A, CATH 3.40.50.300), main-N: electrostatic stabiliser
- Lys74 (Lys1074 in PDB 1eg7 chain A, CATH 3.40.50.300): electrostatic stabiliser
- Trp412 (Trp1412 in PDB 1eg7 chain A, CATH 3.40.50.300): activator
- Lys108 (Lys1108 in PDB 1eg7 chain A, CATH 3.40.50.300): electrostatic stabiliser
- Thr76 (Thr1076 in PDB 1eg7 chain A, CATH 3.40.50.300): steric role
- Phe304 (Phe1304 in PDB 1eg7 chain A, CATH 3.40.50.300), main-N: electrostatic stabiliser

The enzyme is formyltetrahydrofolate synthetase (EC 6.3.4.3), M-CSA entry 385. Reference protein: fhs (P21164) of Neomoorella thermoacetica (Clostridium thermoaceticum).
Formyltetrahydrofolate synthetase (FTHFS) is one of the enzymes participating in the transfer of one-carbon units, an essential element of various biosynthetic pathways. FTHFS catalyses the ATP-dependent activation of a formate ion via its addition to the N10 position of tetrahydrofolate. FTHFS is a highly expressed key enzyme in both the Wood-Ljungdahl pathway of autotrophic CO2 fixation (acetogenesis) and the glycine synthase/reductase pathways of purinolysis. The key physiological role of this enzyme in acetogens is to catalyze the formylation of tetrahydrofolate, an initial step in the reduction of carbon dioxide and other one-carbon precursors to acetate. In purinolytic organisms, the enzymatic reaction is reversed, liberating formate from 10-formyltetrahydrofolate with concurrent production of ATP [PMID:11087401, PMID:10747779]. In many of these processes the transfers of one-carbon units are mediated by the coenzyme tetrahydrofolate (THF). In eukaryotes the FTHFS activity is expressed by a multifunctional enzyme, C-1-tetrahydrofolate synthase (C1-THF synthase), which also catalyses the dehydrogenase and cyclohydrolase activities. Two forms of C1-THF synthases are known [PMID:2836393], one is located in the mitochondrial matrix, while the second one is cytoplasmic. In both forms the FTHFS domain consists of about 600 amino acid residues and is located in the C-terminal section of C1-THF synthase. In prokaryotes FTHFS activity is expressed by a monofunctional homotetrameric enzyme of about 560 amino acid residues [PMID:2200509]. The crystal structure of N(10)-formyltetrahydrofolate synthetase from Moorella thermoacetica shows that the subunit is composed of three domains organised around three mixed beta-sheets. There are two cavities between adjacent domains. One of them was identified as the nucleotide binding site by homology modelling. The large domain contains a seven-stranded beta-sheet surrounded by helices on both sides. The second domain contains a five-stranded beta-sheet with two alpha-helices packed on one side while the other two are a wall of the active site cavity. The third domain contains a four-stranded beta-sheet forming a half-barrel. The concave side is covered by two helices while the convex side is another wall of the large cavity. Arg 97 is likely involved in formyl phosphate binding. The tetrameric molecule is relatively flat with the shape of the letter X, and the active sites are located at the end of the subunits far from the subunit interface [PMID: 10747779].
